Text mining of the figure suggests these Homo sapiens genes: EGF, HGF, EGFR

Caption: Receptor tyrosine kinases and their targeted therapies in gastroesophageal cancers: EGFR, VEGFR and MET. The EGFR family of receptor tyrosine kinases (RTKs) includes four distinct receptors: the EGFR (also known as ErbB-1/HER1), ErbB-2 (neu, HER2), ErbB-3 (HER3) and ErbB-4 (HER4). All proteins of this family have an extracellular ligand-binding domain, a single hydrophobic transmembrane domain and a cytoplasmic tyrosine kinase-containing domain. The intracellular tyrosine kinase domain of EGFR receptors is highly conserved, although HER3 lacks kinase activity. HER2 functions as a ligand-less receptor and induces hetero-dimerization with other EGFR family receptors upon ligand binding, whereas EGFR and HER4 undergo homo-dimerization. The subsequent activation of the intrinsic tyrosine kinase domain activates phosphorylation cascades, and the downstream effectors include RAF, PI3K and PLC. VEGF and its receptor VEGFR promote angiogenesis. The overexpression of VEGF is significantly associated with poor prognosis in gastrointestinal cancers. The HGF/MET pathway activates complex signaling events that depend on the cellular context and produces a variety of cellular responses such as proliferation, motility, angiogenesis and invasion. The MET pathway is upregulated in a wide range of human tumors, and this finding often signals a poor prognosis.
Paper: Targeted therapy in gastroesophageal cancers: past, present and future. Janghee Woo, et al. Gastroenterol Rep (Oxf). 2015 Nov;3(4):316-329. PMC4650980, Figure 1
Pathway figure: Receptor tyrosine kinases and their targeted therapies in gastroesophageal cancers: EGFR, VEGFR and MET
